# Sildenafil citrate (JAN/USP)
KEGG drug D02229
Also called: Revatio (TN); Viagra (TN)

[Properties]
* Formula: C22H30N6O4S. C6H8O7
* Exact mass: 666.2319
* Mol weight: 666.70

[Efficacy]
* Vasodilator, Impotence therapy, Phosphodiesterase V inhibitor

[Diseases]
* Pulmonary arterial hypertension

[Targets]
* PDE5

[Pathways of the targets]
* cGMP-PKG signaling pathway (hsa04022)

[Metabolism]
* Enzyme: CYP3A4; CYP2C9

[Class]
* Cardiovascular agent
* DG01509  Phosphodiesterase V inhibitor
* Metabolizing enzyme substrate
* DG01642  CYP2C9 substrate
* DG01633  CYP3A/CYP3A4 substrate
* DG02913  CYP3A4 substrate

[Products]
* SILDENAFIL (A-S Medication Solutions), SILDENAFIL (A-S Medication Solutions), SILDENAFIL (A-S Medication Solutions), SILDENAFIL (A-S Medication Solutions), SILDENAFIL (A-S Medication Solutions), SILDENAFIL (ANI Pharmaceuticals), SILDENAFIL (Actavis Pharma), SILDENAFIL (Advagen Pharma), SILDENAFIL (Ajanta Pharma USA), SILDENAFIL (Ajanta Pharma USA), SILDENAFIL (American Health Packaging), SILDENAFIL (Amneal Pharmaceuticals LLC), SILDENAFIL (Amneal Pharmaceuticals NY LLC), SILDENAFIL (Amneal Pharmaceuticals NY LLC), SILDENAFIL (Amneal Pharmaceuticals NY LLC), SILDENAFIL (Amneal Pharmaceuticals of New York LLC), SILDENAFIL (Aphena Pharma Solutions - Tennessee), SILDENAFIL (Aphena Pharma Solutions - Tennessee), SILDENAFIL (Appco Pharma LLC), SILDENAFIL (Asclemed USA), SILDENAFIL (Aurobindo Pharma Limited), SILDENAFIL (Aurobindo Pharma Limited), SILDENAFIL (AustarPharma LLC), SILDENAFIL (AvKARE), SILDENAFIL (AvPAK), SILDENAFIL (BluePoint Laboratories), SILDENAFIL (Bryant Ranch Prepack), SILDENAFIL (Bryant Ranch Prepack), SILDENAFIL (Bryant Ranch Prepack), SILDENAFIL (Bryant Ranch Prepack), SILDENAFIL (Bryant Ranch Prepack), SILDENAFIL (Bryant Ranch Prepack), SILDENAFIL (Bryant Ranch Prepack), SILDENAFIL (Bryant Ranch Prepack), SILDENAFIL (Bryant Ranch Prepack), SILDENAFIL (Bryant Ranch Prepack), SILDENAFIL (Bryant Ranch Prepack), SILDENAFIL (CIPLA USA INC.,), SILDENAFIL (Cadila Pharmaceuticals Limited), SILDENAFIL (Camber Pharmaceuticals), SILDENAFIL (Camber Pharmaceuticals), SILDENAFIL (Camber Pharmaceuticals), SILDENAFIL (Cardinal Health 107), SILDENAFIL (Chartwell RX), SILDENAFIL (DIRECT RX), SILDENAFIL (DirectRx), SILDENAFIL (Eugia US LLC), SILDENAFIL (Exelan Pharmaceuticals), SILDENAFIL (Lake Erie Medical DBA Quality Care Products LLC), SILDENAFIL (Lupin Pharmaceuticals), SILDENAFIL (Macleods Pharmaceuticals Limited), SILDENAFIL (Macleods Pharmaceuticals Limited), SILDENAFIL (Macleods Pharmaceuticals Limited), SILDENAFIL (Major Pharmaceuticals), SILDENAFIL (McKesson Corporation dba SKY Packaging), SILDENAFIL (Modavar Pharmaceuticals LLC), SILDENAFIL (Mylan Pharmaceuticals), SILDENAFIL (Mylan Pharmaceuticals), SILDENAFIL (Northwind Pharmaceuticals), SILDENAFIL (Northwind Pharmaceuticals), SILDENAFIL (Northwind Pharmaceuticals), SILDENAFIL (NuCare Pharmaceuticals), SILDENAFIL (NuCare Pharmaceuticals), SILDENAFIL (NuCare Pharmaceuticals), SILDENAFIL (NuCare Pharmaceuticals), SILDENAFIL (NuCare Pharmaceuticals), SILDENAFIL (NuCare Pharmaceuticals), SILDENAFIL (NuCare Pharmaceuticals), SILDENAFIL (NuCare Pharmaceuticals), SILDENAFIL (NuCare Pharmaceuticals), SILDENAFIL (NuCare Pharmaceuticals), SILDENAFIL (NuCare Pharmaceuticals), SILDENAFIL (PD-Rx Pharmaceuticals), SILDENAFIL (PD-Rx Pharmaceuticals), SILDENAFIL (PD-Rx Pharmaceuticals), SILDENAFIL (PD-Rx Pharmaceuticals), SILDENAFIL (PD-Rx Pharmaceuticals), SILDENAFIL (Preferred Pharmaceuticals), SILDENAFIL (Preferred Pharmaceuticals), SILDENAFIL (Proficient Rx LP), SILDENAFIL (Proficient Rx LP), SILDENAFIL (Proficient Rx LP), SILDENAFIL (Proficient Rx LP), SILDENAFIL (Proficient Rx LP), SILDENAFIL (Proficient Rx LP), SILDENAFIL (Proficient Rx LP), SILDENAFIL (Proficient Rx LP), SILDENAFIL (Proficient Rx LP), SILDENAFIL (Proficient Rx LP), SILDENAFIL (Proficient Rx LP), SILDENAFIL (Quallent Pharmaceuticals Health LLC), SILDENAFIL (REMEDYREPACK), SILDENAFIL (REMEDYREPACK), SILDENAFIL (REMEDYREPACK), SILDENAFIL (REMEDYREPACK), SILDENAFIL (Reyoung Corporation), SILDENAFIL (Taro Pharmaceuticals U.S.A.), SILDENAFIL (Teva Pharmaceuticals USA), SILDENAFIL (Teva Pharmaceuticals USA), SILDENAFIL (Torrent Pharmaceuticals Limited), SILDENAFIL (TruPharma LLC), SILDENAFIL (Virtus Pharmaceuticals), SILDENAFIL (XLCARE Pharmaceuticals), SILDENAFIL (XLCare Pharmaceuticals), SILDENAFIL CITRATE (A-S Medication Solutions), SILDENAFIL CITRATE (A-S Medication Solutions), SILDENAFIL CITRATE (A-S Medication Solutions), SILDENAFIL CITRATE (ANI Pharmaceuticals), SILDENAFIL CITRATE (Advagen Pharma), SILDENAFIL CITRATE (Advanced Rx Pharmacy of Tennessee), SILDENAFIL CITRATE (Advanced Rx of Tennessee), SILDENAFIL CITRATE (Advanced Rx of Tennessee), SILDENAFIL CITRATE (Ajanta Pharma USA), SILDENAFIL CITRATE (Ascend Laboratories), SILDENAFIL CITRATE (Asclemed USA), SILDENAFIL CITRATE (Asclemed USA), SILDENAFIL CITRATE (Aurobindo Pharma Limited), SILDENAFIL CITRATE (Bryant Ranch Prepack), SILDENAFIL CITRATE (Mylan Pharmaceuticals), SILDENAFIL CITRATE (NIVAGEN PHARMACEUTICALS), SILDENAFIL CITRATE (Northwind Pharmaceuticals), SILDENAFIL CITRATE (Northwind Pharmaceuticals), SILDENAFIL CITRATE (Novadoz Pharmaceuticals LLC), SILDENAFIL CITRATE (NuCare Pharmaceuticals), SILDENAFIL CITRATE (NuCare Pharmaceuticals), SILDENAFIL CITRATE (NuCare Pharmaceuticals), SILDENAFIL CITRATE (NuCare Pharmaceuticals), SILDENAFIL CITRATE (NuCare Pharmaceuticals), SILDENAFIL CITRATE (NuCare Pharmaceuticals), SILDENAFIL CITRATE (NuCare Pharmaceuticals), SILDENAFIL CITRATE (PD-Rx Pharmaceuticals), SILDENAFIL CITRATE (PD-Rx Pharmaceuticals), SILDENAFIL CITRATE (PD-Rx Pharmaceuticals), SILDENAFIL CITRATE (PD-Rx Pharmaceuticals), SILDENAFIL CITRATE (PD-Rx Pharmaceuticals), SILDENAFIL CITRATE (Preferred Pharmaceuticals), SILDENAFIL CITRATE (Preferred Pharmaceuticals), SILDENAFIL CITRATE (Proficient Rx LP), SILDENAFIL CITRATE (Proficient Rx LP), SILDENAFIL CITRATE (Proficient Rx LP), SILDENAFIL CITRATE (Proficient Rx LP), SILDENAFIL CITRATE (Proficient Rx LP), SILDENAFIL CITRATE (Proficient Rx LP), SILDENAFIL CITRATE (Proficient Rx LP), SILDENAFIL CITRATE (Quality Care Products), SILDENAFIL CITRATE (Quallent Pharmaceuticals Health LLC), SILDENAFIL CITRATE (REMEDYREPACK), SILDENAFIL CITRATE (REMEDYREPACK), SILDENAFIL CITRATE (REMEDYREPACK), SILDENAFIL CITRATE (RedPharm Drug), SILDENAFIL CITRATE (Torrent Pharmaceuticals Limited), SILDENAFIL CITRATE (TruPharma LLC), SILDENAFIL CITRATE (Zydus Lifesciences Limited), SILDENAFIL CITRATE (Zydus Pharmaceuticals (USA))

[Classification]
* Anatomical Therapeutic Chemical (ATC) classification > G GENITO URINARY SYSTEM AND SEX HORMONES > G04 UROLOGICALS > G04B UROLOGICALS > G04BE Drugs used in erectile dysfunction > G04BE03 Sildenafil
* USP drug classification > Respiratory Tract/Pulmonary Agents > Pulmonary Antihypertensives > Phosphodiesterase-5 (PDE5) Inhibitors > Sildenafil
* USP drug classification > Sexual Disorder Agents > Sexual Disorder Agents (Male) > Sildenafil
* Therapeutic category of drugs in Japan > 2  Agents affecting individual organs > 21  Cardiovascular agents > 219  Miscellaneous > 2190  Miscellaneous
* Therapeutic category of drugs in Japan > 2  Agents affecting individual organs > 25  Urogenital and anal organ agents > 259  Miscellaneous > 2590  Miscellaneous
* Drug groups > Cardiovascular agent > DG01509  Phosphodiesterase V inhibitor > DG00484  Sildenafil
* Drug groups > Metabolizing enzyme substrate > DG01642  CYP2C9 substrate > DG00484  Sildenafil
* Drug groups > Metabolizing enzyme substrate > DG01633  CYP3A/CYP3A4 substrate > DG02913  CYP3A4 substrate > DG00484  Sildenafil
* Target-based classification of drugs > Enzymes > Hydrolases (EC3) > Phosphodiesterases > PDE5
* New drug approvals in Europe [br08329.html] > European public assessment reports (EPAR) authorised medicine
* Drug metabolizing enzymes and transporters [br08309.html] > Drug metabolizing enzymes

[Comment]
* Therapeutic category: 2190 2590
* ATC code: G04BE03
* Chemical structure group: DG00484
* Product (DG00484): D02229<JP/US>

[Cross-references]
* CAS: 171599-83-0
* PubChem: 7849288
* ChEBI: 58987
* LigandBox: D02229
* NIKKAJI: J974.104F
